Acetylcysteine (part 5 of 23)
Homo sapiens, Comparative Toxicogenomics Database, MeSH D000111

- Acetylcysteine inhibits the reaction [5-nitroso-8-quinolinol results in decreased expression of E2F1 protein] (PMID 16497787)
- Acetylcysteine inhibits the reaction [Hydrogen Peroxide results in increased expression of EDN1 mRNA] (PMID 14623829)
- Acetylcysteine inhibits the reaction [Hydrogen Peroxide results in increased secretion of EDN1 protein] (PMID 14623829)
- Acetylcysteine inhibits the reaction [Cadmium Chloride results in decreased expression of EGF protein] (PMID 26138014)
- Acetylcysteine inhibits the reaction [cyadox results in increased expression of EGF] (PMID 30265530)
- Acetylcysteine inhibits the reaction [[EGF co-treated with Colforsin co-treated with Rotenone] results in increased expression of HSPD1 mRNA] (PMID 32092105)
- Acetylcysteine inhibits the reaction [[EGF co-treated with Colforsin co-treated with Rotenone] results in increased expression of SOD1 mRNA] (PMID 32092105)
- Acetylcysteine inhibits the reaction [[EGF co-treated with Colforsin co-treated with Rotenone] results in increased expression of SOD1 protein] (PMID 32092105)
- Acetylcysteine inhibits the reaction [[EGF co-treated with Colforsin co-treated with Rotenone] results in increased expression of SOD2 mRNA] (PMID 32092105)
- Acetylcysteine inhibits the reaction [[EGF co-treated with Colforsin co-treated with Rotenone] results in increased expression of SOD2 protein] (PMID 32092105)
- Acetylcysteine inhibits the reaction [EGF protein results in increased secretion of VEGFA mRNA] (PMID 11214823)
- Acetylcysteine inhibits the reaction [EGF protein results in increased secretion of VEGFA protein] (PMID 11214823)
- Acetylcysteine inhibits the reaction [2'-benzoyloxycinnamaldehyde results in increased phosphorylation of EGFR protein] (PMID 14660655)
- Acetylcysteine inhibits the reaction [Cadmium results in increased phosphorylation of EGFR protein] (PMID 26514923)
- Acetylcysteine inhibits the reaction [Hydrogen Peroxide results in increased phosphorylation of and results in increased activity of EGFR protein] (PMID 10640773)
- Acetylcysteine inhibits the reaction [platycodin D results in increased expression of EGR1 mRNA] (PMID 18804340)
- Acetylcysteine inhibits the reaction [Arsenic Trioxide results in decreased expression of EGR2 mRNA] (PMID 19350554)
- Acetylcysteine inhibits the reaction [bisphenol A results in increased phosphorylation of EIF2A protein] (PMID 37944787)
- Acetylcysteine inhibits the reaction [bisphenol S results in increased phosphorylation of EIF2A protein] (PMID 37944787)
- Acetylcysteine inhibits the reaction [celastrol methyl ester results in increased phosphorylation of EIF2A protein] (PMID 38848824)
- [Acetylcysteine co-treated with ginsenoside Rg3] inhibits the reaction [Glucose results in increased phosphorylation of EIF2AK3 protein] (PMID 39579577)
- Acetylcysteine inhibits the reaction [Benomyl results in increased expression of EIF2AK3 protein] (PMID 27784618)
- Acetylcysteine inhibits the reaction [bisphenol A results in increased phosphorylation of EIF2AK3 protein] (PMID 37944787)
- Acetylcysteine inhibits the reaction [bisphenol S results in increased phosphorylation of EIF2AK3 protein] (PMID 37944787)
- Acetylcysteine inhibits the reaction [[Cadmium Chloride results in increased abundance of Cadmium] which results in increased expression of EIF2AK3 mRNA] (PMID 37300869)
- Acetylcysteine inhibits the reaction [[Cadmium Chloride results in increased abundance of Cadmium] which results in increased phosphorylation of EIF2AK3 protein] (PMID 37300854, 37300869)
- Acetylcysteine inhibits the reaction [chrysophanic acid results in increased phosphorylation of EIF2AK3 protein] (PMID 30300626)
- Acetylcysteine inhibits the reaction [pendulone results in increased phosphorylation of EIF2AK3 protein] (PMID 35288263)
- Acetylcysteine inhibits the reaction [pterostilbene results in increased phosphorylation of EIF2AK3 protein] (PMID 25341683)
- Acetylcysteine inhibits the reaction [sodium arsenite results in increased phosphorylation of EIF2AK3 protein] (PMID 32506763)
- Acetylcysteine results in increased phosphorylation of and results in increased activity of EIF2AK3 protein (PMID 19722195)
- Acetylcysteine inhibits the reaction [Acrylamide results in increased phosphorylation of EIF2S1 protein] (PMID 27634458)
- Acetylcysteine inhibits the reaction [chrysophanic acid results in increased phosphorylation of EIF2S1 protein] (PMID 30300626)
- Acetylcysteine inhibits the reaction [sodium arsenite results in increased phosphorylation of EIF2S1 protein] (PMID 15788408, 32506763)
- Acetylcysteine inhibits the reaction [Tobacco Smoke Pollution analog results in increased phosphorylation of EIF2S1 protein] (PMID 25568320)
- Acetylcysteine inhibits the reaction [tris(1,3-dichloro-2-propyl)phosphate results in increased phosphorylation of EIF2S1 protein] (PMID 27816613)
- Acetylcysteine inhibits the reaction [frenolicin B results in decreased phosphorylation of EIF4EBP1 protein] (PMID 30661989)
- Acetylcysteine inhibits the reaction [perfosfamide results in increased localization of ENDOG protein] (PMID 18034189)
- [Glucose deficiency co-treated with Acetylcysteine] affects the localization of ENDOG protein (PMID 17309078)
- Acetylcysteine inhibits the reaction [Toluene 2,4-Diisocyanate results in increased secretion of ENPP2 protein] (PMID 26072274)
- Acetylcysteine inhibits the reaction [IL1B promotes the reaction [EP300 protein binds to RELA protein]] (PMID 19281832)
- Acetylcysteine inhibits the reaction [cobaltous chloride results in increased expression of EPAS1 protein] (PMID 23958427)
- Acetylcysteine inhibits the reaction [Oxygen deficiency results in increased expression of EPAS1 protein] (PMID 23958427)
- Acetylcysteine inhibits the reaction [Acetaminophen results in increased expression of ERCC1 mRNA] (PMID 33971260)
- Acetylcysteine inhibits the reaction [dicrotophos results in decreased expression of ERCC8 protein] (PMID 28302478)
- Acetylcysteine inhibits the reaction [Benomyl results in increased expression of ERN1 protein] (PMID 27784618)
- Acetylcysteine inhibits the reaction [[Cadmium Chloride results in increased abundance of Cadmium] which results in increased phosphorylation of ERN1 protein] (PMID 34687772)
- Acetylcysteine inhibits the reaction [tert-Butylhydroperoxide promotes the reaction [ERN1 protein binds to TRAF2 protein]] (PMID 24394546)
- Acetylcysteine inhibits the reaction [Benzo(a)pyrene results in decreased expression of ESR1 protein] (PMID 26149760)
- Acetylcysteine inhibits the reaction [SOD2 protein affects the expression of ESR1 mRNA] (PMID 18829485)
- Acetylcysteine inhibits the reaction [SOD2 protein affects the expression of ESR2 mRNA] (PMID 18829485)
- Acetylcysteine inhibits the reaction [benz(a)anthracene results in increased expression of ETS1 mRNA] (PMID 21635667)
- Acetylcysteine inhibits the reaction [benzo(k)fluoranthene results in increased expression of ETS1 mRNA] (PMID 21635667)
- Acetylcysteine inhibits the reaction [indeno(1,2,3-cd)pyrene results in increased expression of ETS1 mRNA] (PMID 21635667)
- Acetylcysteine inhibits the reaction [Arsenic analog results in increased phosphorylation of EZH2 protein] (PMID 24582688)
- Acetylcysteine inhibits the reaction [Hydrogen Peroxide affects the localization of EZH2 protein] (PMID 24582688)
- Acetylcysteine inhibits the reaction [[Vehicle Emissions results in increased abundance of Particulate Matter] which results in decreased expression of EZH2 protein] (PMID 31551408)
- Acetylcysteine inhibits the reaction [Norepinephrine results in increased expression of F3 mRNA] (PMID 23114885)
- Acetylcysteine inhibits the reaction [2'-(4-chlorophenyl)-3-(4-chlorophenylidene)-5,10-dimethyl-12-methylene-decahydro-1,2-(1',3'-dioxocyclopenta(c))azuleno(4,5-b)furan-4,11-dione results in decreased expression of FAS protein] (PMID 21741372)
- Acetylcysteine inhibits the reaction [Arachidonic Acid results in increased expression of FAS protein] (PMID 19720122)
- Acetylcysteine inhibits the reaction [Arsenic Trioxide results in increased expression of FAS protein] (PMID 15382040)
- Acetylcysteine inhibits the reaction [Biological Products results in increased expression of FAS protein] (PMID 28219700)
- Acetylcysteine inhibits the reaction [cadmium acetate results in increased expression of FAS protein] (PMID 16169029)
- Acetylcysteine inhibits the reaction [[Heterocyclic Compounds binds to Thiazoles] which results in increased expression of FAS protein] (PMID 19014919)
- Acetylcysteine inhibits the reaction [Arachidonic Acid results in increased expression of FASLG protein] (PMID 19720122)
- Acetylcysteine inhibits the reaction [Biological Products results in increased expression of FASLG protein] (PMID 28219700)
- [Acetylcysteine results in decreased abundance of Reactive Oxygen Species] which results in decreased expression of FASLG mRNA (PMID 22429591)
- Acetylcysteine inhibits the reaction [Acetaminophen results in increased expression of FEN1 mRNA] (PMID 33971260)
- Acetylcysteine inhibits the reaction [hydroxyethyl methacrylate results in increased secretion of FGF2 protein] (PMID 19176594)
- Acetylcysteine inhibits the reaction [cobaltous chloride results in decreased expression of FGF21 mRNA] (PMID 22917661)
- Acetylcysteine inhibits the reaction [cobaltous chloride results in decreased secretion of FGF21 protein] (PMID 22917661)
- Acetylcysteine inhibits the reaction [Cadmium Chloride results in increased expression of and results in increased secretion of FGF6 protein] (PMID 26138014)
- Acetylcysteine inhibits the reaction [Cadmium Chloride results in increased expression of and results in increased secretion of FGF7 protein] (PMID 26138014)
- Acetylcysteine inhibits the reaction [Polystyrenes analog results in decreased expression of FIS1 protein] (PMID 37084995)
- Acetylcysteine inhibits the reaction [SOD2 protein affects the expression of FKBP5 mRNA] (PMID 18829485)
- Acetylcysteine inhibits the reaction [arsenic trichloride results in increased phosphorylation of FLNA protein] (PMID 25944616)
- Acetylcysteine inhibits the reaction [Cadmium results in increased expression of FLT1 mRNA] (PMID 29408318)
- Acetylcysteine inhibits the reaction [Water Pollutants, Chemical results in increased expression of FLT1 mRNA] (PMID 29408318)
- Acetylcysteine inhibits the reaction [Cadmium Chloride results in increased expression of and results in increased secretion of FLT3LG protein] (PMID 26138014)
- Acetylcysteine inhibits the reaction [FN1 protein modified form results in increased expression of and results in increased secretion of MMP10 protein] (PMID 17395008)
- Acetylcysteine inhibits the reaction [FN1 protein modified form results in increased expression of and results in increased secretion of MMP13 protein] (PMID 17395008)
- Acetylcysteine inhibits the reaction [FN1 protein modified form results in increased expression of and results in increased secretion of MMP3 protein] (PMID 17395008)
- Acetylcysteine inhibits the reaction [nickel chloride results in increased expression of FN1 protein] (PMID 22648416)
- Acetylcysteine inhibits the reaction [TNF protein results in increased expression of and results in increased secretion of FN1 protein] (PMID 16632126)
- Acetylcysteine inhibits the reaction [TNF protein results in increased expression of FN1 mRNA] (PMID 16632126)
- Acetylcysteine inhibits the reaction [Cadmium Chloride results in increased expression of FOS] (PMID 9043100)
- Acetylcysteine inhibits the reaction [Etoposide results in increased expression of FOS] (PMID 23824011)
- Acetylcysteine inhibits the reaction [Hydrogen Peroxide results in increased activity of FOS protein] (PMID 14623829)
- Acetylcysteine inhibits the reaction [Hydrogen Peroxide results in increased expression of FOS] (PMID 8853906)
- Acetylcysteine inhibits the reaction [Hydrogen Peroxide results in increased expression of FOS mRNA] (PMID 9525474)
- Acetylcysteine inhibits the reaction [sodium arsenite results in increased expression of FOS protein] (PMID 20654705)
- Acetylcysteine inhibits the reaction [xanthatin results in increased expression of FOS] (PMID 23824011)
- Acetylcysteine inhibits the reaction [Thiostrepton results in decreased expression of FOXM1 protein] (PMID 22761781)
- Acetylcysteine inhibits the reaction [tomentosin results in increased expression of FOXO3 protein] (PMID 30917517)
- Acetylcysteine inhibits the reaction [deoxynivalenol affects the localization of and results in increased activity of FOXO3A protein] (PMID 30169763)
- Acetylcysteine inhibits the reaction [dorsomorphin results in decreased expression of FOXP3 protein] (PMID 31900833)
- Acetylcysteine inhibits the reaction [di-n-propyldithiocarbamate results in decreased expression of FTH1 protein] (PMID 32687844)
- Acetylcysteine inhibits the reaction [sodium arsenite results in increased expression of FTO mRNA] (PMID 31004932)
- Acetylcysteine affects the reaction [Ethanol affects the expression of FXN protein] (PMID 33017621)
- Acetylcysteine inhibits the reaction [chromium hexavalent ion results in increased activity of FYN protein] (PMID 12902192)
- Acetylcysteine inhibits the reaction [Formaldehyde results in increased expression of GADD45A mRNA] (PMID 18849615)
- Acetylcysteine inhibits the reaction [raspberry ketone results in increased expression of GADD45A mRNA] (PMID 26867644)
- Acetylcysteine inhibits the reaction [rhododendrol results in increased expression of GADD45A mRNA] (PMID 26867644)
- Acetylcysteine inhibits the reaction [Vehicle Emissions results in increased expression of GADD45A mRNA] (PMID 18849615)
- Acetylcysteine inhibits the reaction [xanthatin results in increased expression of GADD45G mRNA] (PMID 23313378)
- Acetylcysteine inhibits the reaction [[xanthatin results in increased expression of GADD45G mRNA] which results in increased abundance of Reactive Oxygen Species] (PMID 23313378)
- Acetylcysteine inhibits the reaction [xanthatin results in increased expression of GADD45G protein] (PMID 23313378)
- Acetylcysteine inhibits the reaction [Aclarubicin results in increased expression of GATA1 mRNA] (PMID 10656287)
- Acetylcysteine inhibits the reaction [Butyric Acid results in increased expression of GATA1 mRNA] (PMID 10656287)
- Acetylcysteine inhibits the reaction [15-deoxy-delta(12,14)-prostaglandin J2 results in increased expression of GCLC protein] (PMID 21728338)
- Acetylcysteine inhibits the reaction [3-O-caffeoyl-1-methylquinic acid results in increased expression of GCLC mRNA] (PMID 16631525)
- Acetylcysteine inhibits the reaction [Dichlorodiphenyl Dichloroethylene results in decreased expression of GCLC mRNA] (PMID 25263748)
- Acetylcysteine inhibits the reaction [Dichlorodiphenyl Dichloroethylene results in decreased expression of GCLC protein] (PMID 25263748)
- Acetylcysteine inhibits the reaction [Hydrocarbons, Chlorinated analog results in increased expression of GCLC protein] (PMID 24355586)
- Acetylcysteine inhibits the reaction [Indomethacin results in increased expression of GCLC mRNA] (PMID 11909699)
- Acetylcysteine inhibits the reaction [Paraquat results in decreased expression of GCLC protein] (PMID 20851755)
- Acetylcysteine inhibits the reaction [Sulindac results in increased expression of GCLC protein] (PMID 11820781)
- Acetylcysteine inhibits the reaction [tetrabromobisphenol A results in increased expression of GCLC mRNA] (PMID 30951941)
- Acetylcysteine inhibits the reaction [Arsenic Trioxide results in increased expression of GCLM mRNA] (PMID 19350554)
- Acetylcysteine inhibits the reaction [elesclomol results in increased expression of GCLM mRNA] (PMID 18723479)
- Acetylcysteine inhibits the reaction [Hydrogen Peroxide results in decreased expression of GDF1 protein] (PMID 33360347)
- Acetylcysteine inhibits the reaction [sodium arsenite results in decreased expression of GDF1 protein] (PMID 33360347)
- Acetylcysteine inhibits the reaction [Cadmium Chloride results in increased expression of GDNF protein] (PMID 26138014)
- [Acetylcysteine co-treated with ascorbate-2-phosphate] affects the expression of GJA1 mRNA (PMID 32610363)
- Acetylcysteine inhibits the reaction [[Air Pollutants results in increased abundance of Particulate Matter] which results in increased expression of GJA1 protein] (PMID 37692924)
- bisphenol A affects the reaction [[Acetylcysteine co-treated with ascorbate-2-phosphate] affects the expression of GJA1 mRNA] (PMID 32610363)
- Fulvestrant affects the reaction [[Acetylcysteine co-treated with ascorbate-2-phosphate] affects the expression of GJA1 mRNA] (PMID 32610363)
- [Fulvestrant co-treated with U 0126] affects the reaction [[Acetylcysteine co-treated with ascorbate-2-phosphate] affects the expression of GJA1 mRNA] (PMID 32610363)
- U 0126 affects the reaction [[Acetylcysteine co-treated with ascorbate-2-phosphate] affects the expression of GJA1 mRNA] (PMID 32610363)
- Acetylcysteine inhibits the reaction [lopinavir-ritonavir drug combination results in increased activity of GLB1 protein] (PMID 20884875)
- Acetylcysteine inhibits the reaction [Ritonavir results in increased activity of GLB1 protein] (PMID 20884875)
- Acetylcysteine inhibits the reaction [[Vehicle Emissions results in increased abundance of Particulate Matter] which results in increased activity of GLB1 protein] (PMID 31551408)
- GLRX protein affects the susceptibility to Acetylcysteine (PMID 17468103)
- Acetylcysteine inhibits the reaction [epigallocatechin gallate results in decreased expression of GLUD1 mRNA] (PMID 31857147)
- Acetylcysteine inhibits the reaction [THPO protein results in increased expression of GP1BA protein] (PMID 20523355)
- Acetylcysteine inhibits the reaction [pterostilbene results in increased expression of GPX1 mRNA] (PMID 25341683)
- Acetylcysteine inhibits the reaction [Antimony results in decreased expression of GPX4 protein] (PMID 38097005)
- Acetylcysteine inhibits the reaction [sodium arsenite results in decreased expression of GPX4 mRNA] (PMID 12208374)
- Acetylcysteine affects the reaction [diallyl trisulfide results in increased expression of and results in increased cleavage of GSDMD protein] (PMID 38821455)
- Acetylcysteine inhibits the reaction [hydroquinone results in increased expression of GSDMD protein] (PMID 36646296)
- Acetylcysteine inhibits the reaction [Lipopolysaccharides results in increased cleavage of GSDMD protein] (PMID 34791735)
- Acetylcysteine inhibits the reaction [piperlongumine results in increased expression of GSDMD protein] (PMID 38242274)
- Acetylcysteine inhibits the reaction [saikosaponin D results in increased cleavage of GSDMD protein] (PMID 37393521)
- Acetylcysteine inhibits the reaction [tetrachlorobenzoquinone results in increased cleavage of GSDMD protein] (PMID 30378427)
- Quercetin promotes the reaction [Acetylcysteine inhibits the reaction [Lipopolysaccharides results in increased cleavage of GSDMD protein]] (PMID 34791735)
- Acetylcysteine inhibits the reaction [Arsenic Trioxide results in increased cleavage of GSDME protein] (PMID 36801614)
- [Acetylcysteine co-treated with Chlorpyrifos] results in increased activity of GSK3B protein (PMID 33930485)
- Acetylcysteine inhibits the reaction [27-hydroxycholesterol inhibits the reaction [YWHAH protein binds to GSK3B protein]] (PMID 33131013)
- Acetylcysteine inhibits the reaction [27-hydroxycholesterol results in increased phosphorylation of GSK3B protein] (PMID 33131013)
- Acetylcysteine inhibits the reaction [Arsenic Trioxide results in increased phosphorylation of GSK3B protein] (PMID 25246272)
- Acetylcysteine inhibits the reaction [DDT results in increased phosphorylation of GSK3B protein] (PMID 24968063)
- Acetylcysteine inhibits the reaction [Fenretinide results in increased phosphorylation of GSK3B protein] (PMID 25246272)
- Acetylcysteine inhibits the reaction [phenethyl isothiocyanate results in increased phosphorylation of GSK3B protein] (PMID 25246272)
- Acetylcysteine inhibits the reaction [3-O-caffeoyl-1-methylquinic acid results in increased expression of GSR mRNA] (PMID 16631525)
- Acetylcysteine inhibits the reaction [tetrabromobisphenol A results in decreased expression of GSR mRNA] (PMID 30951941)
- Acetylcysteine inhibits the reaction [alpha-methylepinine results in increased expression of GSTM1 mRNA] (PMID 21871945)
- Acetylcysteine inhibits the reaction [flutriafol results in increased expression of GSTO2 mRNA] (PMID 34200939)
- Acetylcysteine inhibits the reaction [flutriafol results in increased expression of GSTP1 mRNA] (PMID 34200939)
- Acetylcysteine inhibits the reaction [Tetradecanoylphorbol Acetate results in decreased expression of GYPA protein] (PMID 20523355)
- Acetylcysteine inhibits the reaction [2,3,5-(triglutathion-S-yl)hydroquinone results in increased phosphorylation of H2AX protein] (PMID 21135414)
- Acetylcysteine inhibits the reaction [2-hydroxy-3',5,5'-trimethoxychalcone results in increased phosphorylation of H2AX protein] (PMID 30408460)
- Acetylcysteine inhibits the reaction [4-biphenylamine results in increased expression of H2AX protein] (PMID 32433928)
- Acetylcysteine inhibits the reaction [4-methoxy-2,2,6,6-tetramethylpiperidinyl-1-oxy results in increased phosphorylation of H2AX protein] (PMID 28993908)
- Acetylcysteine inhibits the reaction [5-(3,4,5-trimethoxybenzoyl)-4-methyl-2-(p-tolyl)imidazole results in increased expression of H2AX protein] (PMID 31682804)
- Acetylcysteine inhibits the reaction [Acetaminophen results in increased expression of H2AX protein] (PMID 33971260)
- Acetylcysteine inhibits the reaction [alpha-terthienylmethanol results in increased phosphorylation of H2AX protein] (PMID 28506552)
- Acetylcysteine inhibits the reaction [bisphenol A results in increased phosphorylation of H2AX protein] (PMID 29128613)
- Acetylcysteine inhibits the reaction [[Bortezomib co-treated with romidepsin] results in increased phosphorylation of H2AX protein] (PMID 15173094)
- Acetylcysteine inhibits the reaction [captax results in increased expression of H2AX protein] (PMID 35279910)
- Acetylcysteine inhibits the reaction [chloropicrin results in increased phosphorylation of H2AX protein] (PMID 31884112)
- Acetylcysteine inhibits the reaction [cobaltous chloride promotes the reaction [nickel chloride results in increased phosphorylation of H2AX protein]] (PMID 22172632)
- Acetylcysteine inhibits the reaction [cobaltous chloride results in increased phosphorylation of H2AX protein] (PMID 22172632)
- Acetylcysteine inhibits the reaction [Crizotinib results in increased phosphorylation of H2AX protein] (PMID 31639374)
- Acetylcysteine inhibits the reaction [dorsomorphin results in increased phosphorylation of H2AX protein] (PMID 23274516)
- Acetylcysteine inhibits the reaction [Doxorubicin results in increased phosphorylation of H2AX protein] (PMID 15489221)
- Acetylcysteine inhibits the reaction [eprenetapopt results in increased expression of H2AX protein modified form] (PMID 29416738)
- Acetylcysteine inhibits the reaction [[fludarabine co-treated with LAQ824] results in increased expression of H2AX protein] (PMID 18852132)
- Acetylcysteine inhibits the reaction [gingerenone A results in increased expression of H2AX protein] (PMID 35326237)
- Acetylcysteine inhibits the reaction [Hydrogen Peroxide results in increased expression of H2AX protein] (PMID 35279910)
- Acetylcysteine inhibits the reaction [Hydrogen Peroxide results in increased phosphorylation of H2AX protein] (PMID 28300663)
- Acetylcysteine inhibits the reaction [hydroquinone results in increased expression of H2AX protein] (PMID 35123993)
- Acetylcysteine inhibits the reaction [LAQ824 results in increased expression of H2AX protein] (PMID 18852132)
- Acetylcysteine inhibits the reaction [manumycin results in increased phosphorylation of H2AX protein] (PMID 19409983)
- Acetylcysteine inhibits the reaction [nickel chloride promotes the reaction [cobaltous chloride results in increased phosphorylation of H2AX protein]] (PMID 22172632)
- Acetylcysteine inhibits the reaction [nickel chloride results in increased phosphorylation of H2AX protein] (PMID 22172632)
- Acetylcysteine inhibits the reaction [PCB 180 metabolite results in increased phosphorylation of H2AX protein] (PMID 26148434)
- Acetylcysteine inhibits the reaction [phenanthridone results in increased expression of H2AX protein modified form] (PMID 29416738)
- Acetylcysteine inhibits the reaction [Plant Extracts results in increased expression of H2AX protein] (PMID 31157515)
- Acetylcysteine inhibits the reaction [polyhexamethyleneguanidine results in increased phosphorylation of H2AX protein] (PMID 31168028)
- Acetylcysteine inhibits the reaction [propylene dichloride results in increased phosphorylation of H2AX protein] (PMID 28300663)
- Acetylcysteine inhibits the reaction [scutebarbatine A results in increased expression of H2AX protein] (PMID 37072049)
- Acetylcysteine inhibits the reaction [tomentosin results in increased expression of H2AX protein] (PMID 30917517)
- Acetylcysteine inhibits the reaction [usnic acid results in increased expression of H2AX protein] (PMID 31715134)
- Acetylcysteine inhibits the reaction [Antimony results in increased expression of HAVCR1 protein] (PMID 38097005)
- Acetylcysteine inhibits the reaction [Tosylphenylalanyl Chloromethyl Ketone results in decreased expression of HAX1 protein] (PMID 19679660)
- Acetylcysteine inhibits the reaction [vanadium pentoxide results in increased expression of HBEGF mRNA] (PMID 12676768)
- Acetylcysteine inhibits the reaction [Ethanol results in increased expression of HECTD4 mRNA] (PMID 35713687)
- Acetylcysteine inhibits the reaction [sodium arsenite results in decreased expression of HECTD4 mRNA] (PMID 31004932)
- Acetylcysteine inhibits the reaction [elesclomol results in increased expression of HERPUD1 mRNA] (PMID 18723479)
- Acetylcysteine inhibits the reaction [cypermethrin results in decreased expression of HES1 mRNA] (PMID 38582279)
- Acetylcysteine inhibits the reaction [cypermethrin results in decreased expression of HEY2 mRNA] (PMID 38582279)
- Acetylcysteine inhibits the reaction [TGFB1 protein results in increased expression of HGF protein] (PMID 16757516)
- 1-(2-chloroethyl)-1-nitrosourea inhibits the reaction [Acetylcysteine inhibits the reaction [Oxygen deficiency results in increased activity of HIF1A protein]] (PMID 19374849)
- Acetylcysteine inhibits the reaction [15-deoxy-delta(12,14)-prostaglandin J2 results in increased expression of HIF1A protein] (PMID 17658243)
- Acetylcysteine inhibits the reaction [Antimycin A results in increased expression of HIF1A mRNA] (PMID 35430258)
- Acetylcysteine inhibits the reaction [[Cadmium Chloride co-treated with sodium arsenite] results in increased expression of HIF1A mRNA] (PMID 29408318)
- Acetylcysteine inhibits the reaction [Cadmium inhibits the reaction [Oxygen deficiency results in increased expression of HIF1A protein]] (PMID 10866824)
- Acetylcysteine inhibits the reaction [Cadmium results in increased expression of HIF1A mRNA] (PMID 29408318)
- Acetylcysteine inhibits the reaction [Cisplatin affects the localization of HIF1A protein] (PMID 17066447)
- Acetylcysteine inhibits the reaction [cobaltous chloride results in increased expression of HIF1A protein] (PMID 11886167, 13679210, 17015263)
- Acetylcysteine inhibits the reaction [Dopamine results in increased expression of HIF1A protein] (PMID 19410601)
- Acetylcysteine inhibits the reaction [Fluorouracil affects the localization of HIF1A protein] (PMID 17066447)
- Acetylcysteine inhibits the reaction [nickel chloride results in increased expression of HIF1A protein] (PMID 22648416)
- Acetylcysteine inhibits the reaction [Oxygen deficiency results in increased activity of HIF1A protein] (PMID 19374849)
- Acetylcysteine inhibits the reaction [Oxygen deficiency results in increased expression of HIF1A mRNA] (PMID 19374849)
- Acetylcysteine inhibits the reaction [sodium arsenite results in increased expression of HIF1A protein] (PMID 11641398)
- Acetylcysteine inhibits the reaction [titanium dioxide results in increased expression of HIF1A protein] (PMID 25406100)
- Acetylcysteine inhibits the reaction [Water Pollutants, Chemical results in increased expression of HIF1A mRNA] (PMID 29408318)
- ebselen inhibits the reaction [Acetylcysteine inhibits the reaction [Oxygen deficiency results in increased activity of HIF1A protein]] (PMID 19374849)
- ebselen inhibits the reaction [Acetylcysteine inhibits the reaction [Oxygen deficiency results in increased expression of HIF1A mRNA]] (PMID 19374849)
- Acetylcysteine inhibits the reaction [Aclarubicin results in increased expression of HMBS mRNA] (PMID 10656287)
- Acetylcysteine inhibits the reaction [Butyric Acid results in increased expression of HMBS mRNA] (PMID 10656287)
- Acetylcysteine inhibits the reaction [Cadmium results in increased expression of HMGA2 protein] (PMID 27071802)
- Acetylcysteine inhibits the reaction [2,3,5-trichloro-6-phenyl-(1,4)benzoquinone results in increased expression of HMGB1 protein] (PMID 30977640)
